Network of the identified key biomarkers and pathways according to the KEGG pathway database
Identification of key metabolic changes during liver fibrosis progression in rats using a urine and serum metabolomics approach. Hong Chang, et al. Sci Rep. 2017;7:11433. PMC5595818, F8

Network of the identified key biomarkers and pathways according to the KEGG pathway database. The metabolites coloured blue or red represent declining or increasing levels, respectively, in the rats with liver fibrosis at week 8.

Automatic matches of the figure's words to Homo sapiens gene names (unchecked): PC
